# References for The Domain of Unknown Function 3339 (DUF3339) Family (TC 9.A.61)

Adler, L., C.S. Lau, K.M. Shaikh, K.A. van Maldegem, A.L. Payne-Dwyer, C. Lefoulon, P. Girr, N. Atkinson, J. Barrett, T.Z. Emrich-Mills, E. Dukic, M.R. Blatt, M.C. Leake, G. Peltier, C. Spetea, A. Burlacot, A.J. McCormick, L.C.M. Mackinder, and C.E. Walker. (2023). The role of BST4 in the pyrenoid of. bioRxiv.
Adler, L., C.S. Lau, K.M. Shaikh, K.A. van Maldegem, A.L. Payne-Dwyer, C. Lefoulon, P. Girr, N. Atkinson, J. Barrett, T.Z. Emrich-Mills, E. Dukic, M.R. Blatt, M.C. Leake, G. Peltier, C. Spetea, A. Burlacot, A.J. McCormick, L.C.M. Mackinder, and C.E. Walker. (2024). Bestrophin-like protein 4 is involved in photosynthetic acclimation to light fluctuations in Chlamydomonas. Plant Physiol. [Epub: Ahead of Print]
Hartman, J.J., J. Mahr, K. McNally, K. Okawa, A. Iwamatsu, S. Thomas, S. Cheesman, J. Heuser, R.D. Vale, and F.J. McNally. (1998). Katanin, a microtubule-severing protein, is a novel AAA ATPase that targets to the centrosome using a WD40-containing subunit. Cell 93: 277-287.
McNally, K.P., O.A. Bazirgan, and F.J. McNally. (2000). Two domains of p80 katanin regulate microtubule severing and spindle pole targeting by p60 katanin. J Cell Sci 113(Pt9): 1623-1633.
Xu, C., W. Su, and X. Jiang. (2020). Identification of Differentially Expressed Genes and Signaling Pathways in Glioma by Integrated Bioinformatics Analysis. J Craniofac Surg 31: 2360-2363.
Yang, Y., A.H. Kim, T. Yamada, B. Wu, P.M. Bilimoria, Y. Ikeuchi, N. de la Iglesia, J. Shen, and A. Bonni. (2009). A Cdc20-APC ubiquitin signaling pathway regulates presynaptic differentiation. Science 326: 575-578.